2-chloromethylpyridine
Homo sapiens, Comparative Toxicogenomics Database, MeSH C091423

2-chloromethylpyridine results in increased expression of mRNA:
- AKR1B10, AKR1C2, GCLC, GCLM, GPAT3, GSR, RRAS2, SLC7A11, SQSTM1, SRXN1 (PMID 26198647)
